Curated chemical-gene interactions, Comparative Toxicogenomics Database
Organism: Homo sapiens

The compound results in decreased activity of protein:
- TOP2A (PMID 27682608)

Compound: stemphyltoxin III (MeSH C060436)
